Reaction catalysed:
- 5'-deoxyadenosine + H2O + H(+) = 5'-deoxyinosine + NH4(+)
Rhea reactions: 5'-deoxyadenosine + H2O + H(+) = 5'-deoxyinosine + NH4(+) (RHEA:42892)
Cofactors recorded on its proteins: Zn(2+) (18)
Pathways recorded on its proteins:
- Amino-acid biosynthesis; S-adenosyl-L-methionine biosynthesis (18)

Swiss-Prot proteins (18 in 18 organisms):
- Methanobrevibacter smithii (strain ATCC 35061 / DSM 861 / OCM 144 / PS): dadD (A5UMN6)
- Methanocaldococcus jannaschii (strain ATCC 43067 / DSM 2661 / JAL-1 / JCM 10045 / NBRC 100440) (Methanococcus jannaschii): dadD (Q58936)
- Methanococcoides burtonii (strain DSM 6242 / NBRC 107633 / OCM 468 / ACE-M): dadD (Q12WS1)
- Methanococcus aeolicus (strain ATCC BAA-1280 / DSM 17508 / OCM 812 / Nankai-3): dadD (A6UUG9)
- Methanococcus maripaludis (strain C5 / ATCC BAA-1333): dadD (A4FW32)
- Methanococcus maripaludis (strain C6 / ATCC BAA-1332): dadD (A9A9H3)
- Methanococcus maripaludis (strain C7 / ATCC BAA-1331): dadD (A6VH76)
- Methanococcus maripaludis (strain DSM 14266 / JCM 13030 / NBRC 101832 / S2 / LL): dadD (Q6LX61)
- Methanococcus vannielii (strain ATCC 35089 / DSM 1224 / JCM 13029 / OCM 148 / SB): dadD (A6UQD4)
- Methanopyrus kandleri (strain AV19 / DSM 6324 / JCM 9639 / NBRC 100938): dadD (Q8TYD4)
- Methanoregula boonei (strain DSM 21154 / JCM 14090 / 6A8): dadD (A7I6C5)
- Methanosarcina acetivorans (strain ATCC 35395 / DSM 2834 / JCM 12185 / C2A): dadD (Q8TRA4)
- Methanosarcina barkeri (strain Fusaro / DSM 804): dadD (Q466Q9)
- Methanosarcina mazei (strain ATCC BAA-159 / DSM 3647 / Goe1 / Go1 / JCM 11833 / OCM 88) (Methanosarcina frisia): dadD (Q8PUQ3)
- Methanosphaera stadtmanae (strain ATCC 43021 / DSM 3091 / JCM 11832 / MCB-3): dadD (Q2NHL6)
- Methanospirillum hungatei JF-1 (strain ATCC 27890 / DSM 864 / NBRC 100397 / JF-1): dadD (Q2FRU6)
- Methanothermobacter thermautotrophicus (strain ATCC 29096 / DSM 1053 / JCM 10044 / NBRC 100330 / Delta H) (Methanobacterium thermoautotrophicum): dadD (O27549)
- Methanothrix thermoacetophila (strain DSM 6194 / JCM 14653 / NBRC 101360 / PT) (Methanosaeta thermophila): dadD (A0B7V2)

This is EC 3.5.4.41, 5'-deoxyadenosine deaminase.
Class: Hydrolases (EC 3.-.-.-) > Acting on carbon-nitrogen bonds, other than peptide bonds (EC 3.5.-.-) > In cyclic amidines (EC 3.5.4.-)
Comments:
- The enzyme from the archaeon Methanocaldococcus jannaschii is involved in the recycling of 5'-deoxyadenosine.
